# 2 2-Indanone + Oxygen + 2 NADPH + 2 H+ <=> 2 3-Isochromanone + 2 NADP+
KEGG reaction R05438

[Equation]
2 2-Indanone + Oxygen + 2 NADPH + 2 H+ <=> 2 3-Isochromanone + 2 NADP+

[Compounds]
NADPH (C00005, C21H30N7O17P3)
NADP+ (C00006, C21H29N7O17P3)
Oxygen (C00007, O2)
H+ (C00080, H)
2-Indanone (C07727, C9H8O)
3-Isochromanone (C07728, C9H8O2)

[Substrate-product pairs]
NADPH / NADP+ (RC00001)
2-Indanone / 3-Isochromanone (RC00278)

[Pathways]
Polycyclic aromatic hydrocarbon degradation (map00624)

[Enzymes]
(EC 1.14.12.-)

[Comment]
2-indanone monooxygenase
NADH (see R05437)
